Pathway figure: Association of nuclear peptidyl Cys with functional networks according to reduction and oxidation of Cys residues
Paper: Protein Cysteines Map to Functional Networks According to Steady-state Level of Oxidation. Young-Mi Go, et al. J Proteomics Bioinform. 2011 Oct 30;4(10):196-209. PMC3352318, F6
Automatic matches of the figure's words to Homo sapiens gene names (unchecked): CASC3, RBM8A, MAGOH, CLIC1, ARRB2, HNRNPH2, THOC2, U2AF2, ANP32B, SNUPN, KIF22, SRC, SRP19, SF1, HNRNPA3, NUP50, IPO7, HNRNPAB, TNF, IPO5, RAN, XPOT, DEK, NXT1, TNPO2, RNMT, NUMA1, GPSM2, ELP5, LMNB1, DBF4, KIR2DL4, PCNA, CSE1L, PRKDC, 100187907, THRAP3, HNRNPA2B1, HNRNPK, HNRNPL, KHDRBS2, DDX17, WBP11, RBM42, PCBP1

Caption: Association of nuclear peptidyl Cys with functional networks according to reduction and oxidation of Cys residues. Percent reduction values for the 36 most reduced Cys (Panel A) and the 36 most oxidized Cys (Panel B) were analyzed by Ingenuity Pathway Analysis. In A, the reduced nuclear peptides had network functions associated with molecular transport and RNA post-transcriptional modifcation (Score 26). In B, The most oxidized nuclear peptides showed functional networks associated with poly-ADP-ribose, caspase and histones H3 and H4 (Score 35). Abbreviations: ANP32B, acidic leucine-rich nuclear phosphoprotein 32 family member B; CASC3, cancer susceptibility candidate 3; CLIC1, chloride intracellular channel 1; CSE1L, chromosome segregation 1-like; DDX5, DEAD (Asp-Glu-Ala-Asp) box polypeptide 5; DDX17, DEAD box polypeptide 17; DDX39, DEAD box polypeptide 39; HNRNPA3, heterogeneous nuclear ribonucleoprotein A3; HNRNPAB, heterogeneous nuclear ribonucleoprotein AB; HNRNPA2B1, heterogeneous nuclear ribonucleoprotein A2/B1; HNRNPD, heterogeneous nuclear ribonucleoprotein D; HNRNPH2, heterogeneous nuclear ribonucleoprotein H2; HNRNPL, heterogeneous nuclear ribonucleoprotein L; H2AFY, core histone macro-H2A.1; IPO5, importin 5; IPO7, importin 7; LMNB1, lamin B1; MCM2, minichromosome maintenance complex component 2; NXT1, NTF2-like export factor 1; NUMA1, nuclear mitotic apparatus protein 1; PCBP1, poly(rC) binding protein 1; PCNA, proliferating cell nuclear antigen; PRKDC, protein kinase, DNA-activated, catalytic polypeptide; RAN, GTP-binding nuclear protein; RBM42, RNA binding motif protein 42; THOC1, THO complex 1; TRAP/Media, regulator for estrogen receptor signaling; WBP11, WW domain binding protein 11; XPOT, exportin.
